# Lilrb4a
Organism: Mus musculus
Protein name: Leukocyte immunoglobulin-like receptor subfamily B member 4A

Ligands in cell-cell communication lists:
- Lair1 (Leukocyte-associated immunoglobulin-like receptor 1): listed by CellChatDB v2, ConnectomeDB2025; LAIR1 signalling; cell-cell contact; PMID 19283782